A drug group

Class:
- Antibacterial
- DG01580  Glycopeptide antibiotic

Name of this drug group: Oritavancin
KEGG drug group DG00632

Members:
- C12034  Chlorobiphenyl-chloroeremomycin
- D05271  Oritavancin diphosphate (USAN)  <US>

Comment:
- ATC code: J01XA05
